ADH1C (Homo sapiens): relations recorded in Recon X
The pairs below are inferred automatically from reactions and complexes. Any citations are for those, not for the pair itself.

ADH1C catalyses a step that follows the step catalysed by ACAA2 [PMID 7649996, 7775433, 7923814, 9469587, 9568246, 9819701 and 8 more]; ACADL [PMID 1047780, 8973539, 11135616]; ACADM [PMID 1047780, 2565344, 3035565, 8973539, 9819701, 11135616 and 2 more]; ACADS [PMID 2565344, 3035565, 20195903, 20490924]; ACADSB [PMID 1047780, 8973539, 11135616]; ACADVL [PMID 20195903, 20490924]; ACAT1 [PMID 676035]; ACOT2 [PMID 9153233, 10092594, 10578051, 10817395, 10944470, 11013297 and 4 more]; ACOT7 [PMID 9153233, 10092594, 10578051, 10817395, 10944470, 11013297 and 4 more]; ACOX1 [PMID 1047780, 8973539, 11135616]; ACSL1 [PMID 9784915, 10479480, 10675551, 11707336]; ACSL3 [PMID 9784915, 10479480, 10675551, 11707336]; ACSL4 [PMID 9784915, 10479480, 10675551, 11707336]; ACSL5 [PMID 9784915, 10479480, 10675551, 11707336]; ACSS1 [PMID 4326157, 11150295]; ADH1A [PMID 2296157, 4436331, 8460164, 9806434, 9823300, 11128434 and 4 more]; ADH1B [PMID 2296157, 4436331, 8460164, 9806434, 9823300, 11128434 and 4 more]; ADH4 [PMID 2296157, 4436331, 8460164, 9806434, 9823300, 11128434 and 4 more]; ADH5 [PMID 2296157, 4436331, 8460164, 9806434, 9823300, 11128434 and 4 more]; ADH6 [PMID 2296157, 4436331, 8460164, 9806434, 9823300, 11128434 and 4 more]; ADH7 [PMID 2296157, 4436331, 8460164, 9806434, 9823300, 11128434 and 4 more]; ADHFE1 [PMID 2296157, 4436331, 8460164, 9806434, 9823300, 11128434 and 4 more]; AKR1A1 [PMID 1537826, 2296157, 9823300, 12071861, 15987839]; AKR1B1 [PMID 1537826, 2296157, 9823300, 12071861, 15987839]; AKR7A2 [PMID 1537826, 2296157, 9823300, 12071861, 15987839].
ADH1C catalyses a step that follows the step catalysed by ALAS1 [PMID 2263504]; ALAS2 [PMID 2263504]; ALDH3B1 [PMID 3466164, 10424772, 12616643]; ALDH3B2 [PMID 3466164, 10424772, 12616643]; ALDH6A1 [PMID 1527093, 6418146, 10947204]; AOC1 [PMID 4436331, 8460164, 9131641, 9806434, 11128434, 11136547 and 3 more]; AOC2 [PMID 3466164, 8920635, 9653080, 15035803]; AOC3 [PMID 2296157, 3466164, 4436331, 8460164, 8920635, 9131641 and 13 more]; APRT [PMID 6014, 20958, 2296157, 4383524, 4391087, 7107625 and 7 more]; BCKDHB [PMID 2699399, 9665099]; CPT2; CRAT [PMID 3759988, 11257506]; CS [PMID 9933076, 16006620]; CYP2C18 [PMID 8110777, 9806434, 11128434, 11762128, 12592711, 15579107]; CYP2E1 [PMID 1537826, 2296157, 8853285, 9823300, 12071861, 15987839 and 1 more]; DLD [PMID 12372595, 16436377]; ECHS1 [PMID 8188708, 11580916, 20195903, 20490924]; ENPP1 [PMID 1121274, 1679347, 3194209, 6378901, 8241273]; ENTPD1 [PMID 31912, 237878, 4380255, 4436331, 7592562, 8460164 and 8 more]; ENTPD2 [PMID 31912, 237878, 4380255, 4436331, 8460164, 8981046 and 3 more]; ENTPD3 [PMID 31912, 237878, 4380255, 4436331, 7592562, 8460164 and 8 more]; ENTPD8 [PMID 31912, 237878, 4380255, 4436331, 7592562, 8460164 and 8 more]; EPX [PMID 4436331, 8460164, 9806434, 10464338, 11128434, 11762128 and 1 more]; ESD [PMID 4436331, 8460164]; GCAT [PMID 2263504, 10712613].
ADH1C catalyses a step that follows the step catalysed by GLO1 [PMID 7684374, 8449929]; GLYAT [PMID 657530, 3707752, 10079066, 10903396, 11406611]; GPX2 [PMID 4436331, 8460164, 15802613, 17015272, 17015273]; GPX4 [PMID 4436331, 8460164, 15802613, 17015272, 17015273]; GSR [PMID 4436331, 8460164, 10708558]; GSS [PMID 4436331, 8460164]; HADH [PMID 20195903, 20490924]; HADHB [PMID 7649996, 7775433, 7923814, 9469587, 9568246, 9819701 and 8 more]; HAGH [PMID 4436331, 8460164, 8550579, 15117945]; HMGCL [PMID 11129331]; HMGCS2 [PMID 7893153]; HPRT1 [PMID 6014, 20958, 2296157, 4383524, 4391087, 7107625 and 7 more]; MAOA [PMID 3466164, 8920635, 9653080, 15035803]; MAOB [PMID 3466164, 8920635, 9653080, 15035803]; MCAT [PMID 12882974]; MCCC1 [PMID 7059658]; MCCC2 [PMID 7059658]; MECR [PMID 4436331, 8460164, 9639574, 15845418, 16600197]; MLYCD [PMID 12123667, 12955715]; NAGS [PMID 7126172, 8898873, 12459178, 12594532]; NME1 [PMID 1968061, 3511062, 4436331, 8460164]; NME1-NME2 [PMID 1968061, 3511062, 4436331, 8460164]; NME2 [PMID 1968061, 3511062, 4436331, 8460164]; NME3 [PMID 1968061, 3511062, 4436331, 8460164]; NME4 [PMID 1968061, 3511062, 4436331, 8460164].
ADH1C catalyses a step that follows the step catalysed by NME5 [PMID 1968061, 3511062, 4436331, 8460164]; NME6 [PMID 1968061, 3511062, 4436331, 8460164]; NME7 [PMID 1968061, 3511062, 4436331, 8460164]; PANK1 [PMID 1121274, 1679347, 3194209, 6378901, 8241273]; PANK2 [PMID 1121274, 1679347, 3194209, 6378901, 8241273]; PANK3 [PMID 1121274, 1679347, 3194209, 6378901, 8241273]; PANK4 [PMID 1121274, 1679347, 3194209, 6378901, 8241273]; PDHA1 [PMID 12372595, 16436377]; PDHA2 [PMID 12372595, 16436377]; PDHB [PMID 12372595, 16436377]; PDHX [PMID 12372595, 16436377]; PECR [PMID 4436331, 8460164, 9639574, 15845418, 16600197]; PKLR [PMID 1968061, 3511062, 4436331, 8460164]; PKM [PMID 1968061, 3511062, 4436331, 8460164]; PTGR3 [PMID 2296157, 4436331, 8460164, 9806434, 9823300, 11128434 and 4 more]; SCD [PMID 8076640, 9620315]; SCD5 [PMID 8076640, 9620315]; SCP2 [PMID 10706581]; SDS [PMID 34392, 6151837, 7696329, 11322891, 12545200, 16951743]; SLC25A16 [PMID 14598172]; SLC7A9 [PMID 4436331, 8460164, 11076394, 11076396, 14579113]; SPR [PMID 1735445, 1988962, 2355017, 6361812, 7892212]; SUCLA2 [PMID 9765291, 13783048]; SUCLG1 [PMID 9765291, 13783048]; SUCLG2 [PMID 9765291, 13783048].
ADH1C catalyses a step that follows the step catalysed by TUBA8 [PMID 8188708, 11580916].
ADH1C catalyses a step that precedes the step catalysed by ACAA2 [PMID 7649996, 7775433, 7923814, 9469587, 9568246, 9819701 and 8 more]; ACACB [PMID 10677481]; ACADL [PMID 1047780, 8973539, 11135616]; ACADM [PMID 1047780, 2565344, 3035565, 8973539, 9819701, 11135616 and 2 more]; ACADS [PMID 2565344, 3035565, 20195903, 20490924]; ACADSB [PMID 1047780, 8973539, 11135616]; ACADVL [PMID 20195903, 20490924]; ACAT1 [PMID 676035]; ACOT2 [PMID 9153233, 10092594, 10578051, 10817395, 10944470, 11013297 and 4 more]; ACOT7 [PMID 9153233, 10092594, 10578051, 10817395, 10944470, 11013297 and 4 more]; ACOX1 [PMID 1047780, 8973539, 11135616]; ACSL1 [PMID 9784915, 10479480, 10675551, 11707336]; ACSL3 [PMID 9784915, 10479480, 10675551, 11707336]; ACSL4 [PMID 9784915, 10479480, 10675551, 11707336]; ACSL5 [PMID 9784915, 10479480, 10675551, 11707336]; ACSM1 [PMID 3297476, 11470804]; ACSS1 [PMID 4326157, 11150295]; ADH1A [PMID 2296157, 4436331, 8460164, 9806434, 9823300, 11128434 and 4 more]; ADH1B [PMID 2296157, 4436331, 8460164, 9806434, 9823300, 11128434 and 6 more]; ADH4 [PMID 2296157, 4436331, 8460164, 9806434, 9823300, 11128434 and 4 more]; ADH5 [PMID 2296157, 4436331, 8460164, 9806434, 9823300, 11128434 and 4 more]; ADH6 [PMID 2296157, 4436331, 8460164, 9806434, 9823300, 11128434 and 4 more]; ADH7 [PMID 2296157, 4436331, 8460164, 9806434, 9823300, 11128434 and 4 more]; ADHFE1 [PMID 2296157, 4436331, 8460164, 9806434, 9823300, 11128434 and 4 more]; AKR1A1 [PMID 1537826, 2296157, 9823300, 12071861, 15987839].
ADH1C catalyses a step that precedes the step catalysed by AKR1B1 [PMID 1537826, 2296157, 9823300, 12071861, 15987839]; AKR7A2 [PMID 1537826, 2296157, 9823300, 12071861, 15987839]; ALDH1A1 [PMID 9982, 224930, 270680, 427099, 1755855, 1889753 and 30 more]; ALDH1A2 [PMID 1889753, 2296157, 2935875, 3013304, 6487654, 8493914 and 13 more]; ALDH1A3 [PMID 1889753, 2296157, 2935875, 3013304, 3466164, 6487654 and 15 more]; ALDH3A1 [PMID 2296157, 3466164, 6487654, 9823300, 10424772, 11762128 and 6 more]; ALDH3A2 [PMID 2296157, 6487654, 9823300, 11762128, 12071861, 12592711 and 2 more]; ALDH3B1 [PMID 2296157, 3466164, 6487654, 9823300, 10424772, 11762128 and 4 more]; ALDH3B2 [PMID 2296157, 3466164, 6487654, 9823300, 10424772, 11762128 and 4 more]; ALDH6A1 [PMID 1527093, 6418146, 10947204]; ALDH7A1 [PMID 2296157, 6487654, 9823300, 11762128, 12071861, 12592711 and 2 more]; ALDH9A1 [PMID 2296157, 6487654, 9823300, 11762128, 12071861, 12592711 and 4 more]; APRT [PMID 6014, 20958, 2296157, 4383524, 4391087, 7107625 and 5 more]; BCKDHA [PMID 1429740, 2914958]; BCKDHB [PMID 1429740, 2699399, 2914958, 9665099]; CPT2 [PMID 1528846, 1988962, 11274214]; CRAT [PMID 3759988, 11257506]; CS [PMID 9933076, 16006620]; DBT [PMID 1429740, 2914958]; DLD [PMID 1429740, 1542694, 2914958, 12372595, 16436377]; DLST [PMID 1542694]; ECHS1 [PMID 20195903, 20490924]; ENPP1 [PMID 1121274, 1679347, 3194209, 6378901, 8241273]; ENTPD1 [PMID 31912, 237878, 4380255, 4436331, 7592562, 8460164 and 4 more]; ENTPD2 [PMID 31912, 237878, 4380255, 4436331, 8460164, 8981046 and 3 more].
ADH1C catalyses a step that precedes the step catalysed by ENTPD3 [PMID 31912, 237878, 4380255, 4436331, 7592562, 8460164 and 4 more]; ENTPD8 [PMID 31912, 237878, 4380255, 4436331, 7592562, 8460164 and 4 more]; ESD [PMID 4436331, 8460164]; GCAT [PMID 10712613]; GGT1 [PMID 4436331, 8460164, 15469854]; GLO1 [PMID 2296157, 4436331, 7684374, 8449929, 8460164, 15987839]; GLYAT [PMID 657530, 3707752, 10079066, 10903396, 11406611]; GMPS [PMID 4073493]; GPX2 [PMID 4436331, 8460164, 15802613, 17015272, 17015273]; GPX4 [PMID 4436331, 8460164, 15802613, 17015272, 17015273]; HADH [PMID 20195903, 20490924]; HADHB [PMID 7649996, 7775433, 7923814, 9469587, 9568246, 9819701 and 8 more]; HAGH [PMID 8550579, 15117945]; HMGCS2 [PMID 7893153]; HPRT1 [PMID 6014, 20958, 2296157, 4383524, 4391087, 7107625 and 5 more]; MCAT [PMID 12882974]; MCCC1 [PMID 7059658]; MCCC2 [PMID 7059658]; MECR [PMID 4436331, 8460164, 9639574, 15845418, 16600197]; NAGS [PMID 7126172, 8898873, 12459178, 12594532]; NME1 [PMID 1968061, 3511062, 4436331, 8460164]; NME1-NME2 [PMID 1968061, 3511062, 4436331, 8460164]; NME2 [PMID 1968061, 3511062, 4436331, 8460164]; NME3 [PMID 1968061, 3511062, 4436331, 8460164]; NME4 [PMID 1968061, 3511062, 4436331, 8460164].
ADH1C catalyses a step that precedes the step catalysed by NME5 [PMID 1968061, 3511062, 4436331, 8460164]; NME6 [PMID 1968061, 3511062, 4436331, 8460164]; NME7 [PMID 1968061, 3511062, 4436331, 8460164]; OGDH [PMID 1542694]; PANK1 [PMID 1121274, 1679347, 3194209, 6378901, 8241273]; PANK2 [PMID 1121274, 1679347, 3194209, 6378901, 8241273]; PANK3 [PMID 1121274, 1679347, 3194209, 6378901, 8241273]; PANK4 [PMID 1121274, 1679347, 3194209, 6378901, 8241273]; PDHA1 [PMID 12372595, 16436377]; PDHA2 [PMID 12372595, 16436377]; PDHB [PMID 12372595, 16436377]; PDHX [PMID 1542694, 12372595, 16436377]; PECR [PMID 4436331, 8460164, 9639574, 15845418, 16600197]; PKLR [PMID 1968061, 3511062, 4436331, 8460164]; PKM [PMID 1968061, 3511062, 4436331, 8460164]; PTGR3 [PMID 2296157, 4436331, 8460164, 9806434, 9823300, 11128434 and 4 more]; SCD [PMID 8076640, 9620315]; SCD5 [PMID 8076640, 9620315]; SCP2 [PMID 10706581]; SDS [PMID 34392, 6151837, 7696329, 11322891, 12545200, 16951743]; SLC25A16 [PMID 14598172]; SLC7A9 [PMID 4436331, 8460164, 11076394, 11076396, 14579113]; SPR [PMID 1735445, 1988962, 2355017, 6361812, 7892212]; SUCLA2 [PMID 9765291, 13783048]; SUCLG1 [PMID 9765291, 13783048].
ADH1C catalyses a step that precedes the step catalysed by SUCLG2 [PMID 9765291, 13783048].
ADH1C controls consumption of (R)-S-lactoylglutathionate(1-); (R)-lactaldehyde; (R)-propane-1,2-diol [PMID 2296157, 9823300, 12071861, 15987839]; (S)-lactaldehyde [PMID 2296157, 15987839]; (S)-propane-1,2-diol [PMID 2296157, 15987839]; 3,4-dihydroxymandelaldehyde [PMID 3466164]; 3,4-dihydroxyphenylethyleneglycol [PMID 3466164]; 3-oxooleoyl-CoA; S-formylglutathionate(1-) [PMID 4436331, 8460164]; acetyl-CoA(4-); coenzyme A(4-); ethanol [PMID 9982, 270680, 427099, 1755855, 1985938, 4504607 and 11 more]; formaldehyde [PMID 4436331, 8460164, 9806434, 11128434, 11762128, 12592711]; glutathionate(1-) [PMID 4436331, 8460164]; methanol [PMID 9806434, 11128434, 11762128, 12592711, 21167143]; methylglyoxal [PMID 2296157, 9823300, 12071861, 15987839]; palmitoleoyl-CoA(4-); sphinganine 1-phosphate(1-) [PMID 7575445].
ADH1C controls production of (R)-S-lactoylglutathionate(1-); (R)-lactaldehyde [PMID 2296157, 9823300, 12071861, 15987839]; (S)-lactaldehyde [PMID 2296157, 15987839]; 3,4-dihydroxymandelaldehyde [PMID 3466164]; 3,4-dihydroxyphenylethyleneglycol [PMID 3466164]; 3-oxooleoyl-CoA; S-formylglutathionate(1-) [PMID 4436331, 8460164]; acetaldehyde [PMID 9982, 270680, 427099, 1755855, 1985938, 4504607 and 8 more]; acetyl-CoA(4-); coenzyme A(4-); formaldehyde [PMID 4436331, 8460164, 9806434, 11128434, 11762128, 12592711]; glutathionate(1-) [PMID 4436331, 8460164]; methanol [PMID 9806434, 11128434, 11762128, 12592711]; methylglyoxal [PMID 2296157, 15987839]; palmitoleoyl-CoA(4-); sebacic acid; sphinganine(1+) [PMID 7575445]; volemitol [PMID 15060085].
ADH1C is in a complex with ADH1A; ADH1B; ALDH3A2.